Ras-related protein Rab-30
KEGG ortholog K07917
Symbol: RAB30

Functional classification:
* KEGG Orthology (KO) > Brite Hierarchies > Protein families: signaling and cellular processes > GTP-binding proteins
* GTP-binding proteins > Small (monomeric) G-proteins > Rab Family > Rab19/30/43 [OT]

Genes in model organisms:
* Homo sapiens (human): RAB30
* Mus musculus (house mouse): Rab30
* Drosophila melanogaster (fruit fly): Rab30
* Caenorhabditis elegans (nematode): rab-30
* Rattus norvegicus (rat): Rab30
* Danio rerio (zebrafish): rab30

References:
* Kelly EE et al. Rab30 is required for the morphological integrity of the Golgi apparatus. Biol Cell 104:84-101 (2012) doi:10.1111/boc.201100080
